# Propranolol hydrochloride (JP19/USP)
KEGG drug D00483
Also called: Inderal (TN); Innopran XL (TN)

[Properties]
* Formula: C16H21NO2. HCl
* Exact mass: 295.1339
* Mol weight: 295.80

[Efficacy]
* Antiarrhythmic, Antihypertensive, Vasodilator, beta-Adrenergic receptor antagonist

[Diseases]
* Hypertension
* Angina pectoris due to coronary atherosclerosis
* Atrial fibrillation
* Myocardial infarction
* Essential tremor
* Infantile hemangioma

[Targets]
* ADRB

[Pathways of the targets]
* Neuroactive ligand-receptor interaction (hsa04080)
* Adrenergic signaling in cardiomyocytes (hsa04261)

[Metabolism]
* Enzyme: CYP2D6, CYP1A2, CYP2C19

[Class]
* Cardiovascular agent
* DG01466  Adrenergic receptor antagonist
* DG01464  beta-Adrenergic receptor antagonist (Beta blocker)
* DG01653  Antiarrhythmics
* DG01806  Class II antiarrhythmic agent
* DG03231  Antihypertensive
* Metabolizing enzyme substrate
* DG01892  CYP1A2 substrate
* DG01639  CYP2C19 substrate
* DG01644  CYP2D6 substrate

[Products]
* PROPRANOLOL (Fresenius Kabi USA), PROPRANOLOL (Henry Schein), PROPRANOLOL (Medical Purchasing Solutions), PROPRANOLOL (ProPharma Distribution), PROPRANOLOL HCL (Direct_Rx), PROPRANOLOL HYDROCHLORIDE (A-S Medication Solutions), PROPRANOLOL HYDROCHLORIDE (A-S Medication Solutions), PROPRANOLOL HYDROCHLORIDE (A-S Medication Solutions), PROPRANOLOL HYDROCHLORIDE (A-S Medication Solutions), PROPRANOLOL HYDROCHLORIDE (A-S Medication Solutions), PROPRANOLOL HYDROCHLORIDE (A-S Medication Solutions), PROPRANOLOL HYDROCHLORIDE (A-S Medication Solutions), PROPRANOLOL HYDROCHLORIDE (A-S Medication Solutions), PROPRANOLOL HYDROCHLORIDE (AMICI PHARMACEUTICALS LLC), PROPRANOLOL HYDROCHLORIDE (ANI Pharmaceuticals), PROPRANOLOL HYDROCHLORIDE (ATLANTIC BIOLOGICALS CORP.), PROPRANOLOL HYDROCHLORIDE (ATLANTIC BIOLOGICALS CORP.), PROPRANOLOL HYDROCHLORIDE (Actavis Pharma), PROPRANOLOL HYDROCHLORIDE (Advanced Rx of Tennessee), PROPRANOLOL HYDROCHLORIDE (Advanced Rx of Tennessee), PROPRANOLOL HYDROCHLORIDE (American Health Packaging), PROPRANOLOL HYDROCHLORIDE (American Health Packaging), PROPRANOLOL HYDROCHLORIDE (American Health Packaging), PROPRANOLOL HYDROCHLORIDE (Amneal Pharmaceuticals NY LLC), PROPRANOLOL HYDROCHLORIDE (Aphena Pharma Solutions - Tennessee), PROPRANOLOL HYDROCHLORIDE (Aphena Pharma Solutions - Tennessee), PROPRANOLOL HYDROCHLORIDE (Aphena Pharma Solutions - Tennessee), PROPRANOLOL HYDROCHLORIDE (Asclemed USA), PROPRANOLOL HYDROCHLORIDE (AvKARE), PROPRANOLOL HYDROCHLORIDE (AvPAK), PROPRANOLOL HYDROCHLORIDE (Breckenridge Pharmaceutical), PROPRANOLOL HYDROCHLORIDE (Bryant Ranch Prepack), PROPRANOLOL HYDROCHLORIDE (Bryant Ranch Prepack), PROPRANOLOL HYDROCHLORIDE (Bryant Ranch Prepack), PROPRANOLOL HYDROCHLORIDE (Bryant Ranch Prepack), PROPRANOLOL HYDROCHLORIDE (Bryant Ranch Prepack), PROPRANOLOL HYDROCHLORIDE (Bryant Ranch Prepack), PROPRANOLOL HYDROCHLORIDE (Bryant Ranch Prepack), PROPRANOLOL HYDROCHLORIDE (Bryant Ranch Prepack), PROPRANOLOL HYDROCHLORIDE (Bryant Ranch Prepack), PROPRANOLOL HYDROCHLORIDE (Bryant Ranch Prepack), PROPRANOLOL HYDROCHLORIDE (Bryant Ranch Prepack), PROPRANOLOL HYDROCHLORIDE (Bryant Ranch Prepack), PROPRANOLOL HYDROCHLORIDE (Bryant Ranch Prepack), PROPRANOLOL HYDROCHLORIDE (Bryant Ranch Prepack), PROPRANOLOL HYDROCHLORIDE (Bryant Ranch Prepack), PROPRANOLOL HYDROCHLORIDE (Bryant Ranch Prepack), PROPRANOLOL HYDROCHLORIDE (Bryant Ranch Prepack), PROPRANOLOL HYDROCHLORIDE (Bryant Ranch Prepack), PROPRANOLOL HYDROCHLORIDE (Bryant Ranch Prepack), PROPRANOLOL HYDROCHLORIDE (Bryant Ranch Prepack), PROPRANOLOL HYDROCHLORIDE (Bryant Ranch Prepack), PROPRANOLOL HYDROCHLORIDE (Bryant Ranch Prepack), PROPRANOLOL HYDROCHLORIDE (Bryant Ranch Prepack), PROPRANOLOL HYDROCHLORIDE (Bryant Ranch Prepack), PROPRANOLOL HYDROCHLORIDE (Bryant Ranch Prepack), PROPRANOLOL HYDROCHLORIDE (Bryant Ranch Prepack), PROPRANOLOL HYDROCHLORIDE (Bryant Ranch Prepack), PROPRANOLOL HYDROCHLORIDE (Bryant Ranch Prepack), PROPRANOLOL HYDROCHLORIDE (Bryant Ranch Prepack), PROPRANOLOL HYDROCHLORIDE (Bryant Ranch Prepack), PROPRANOLOL HYDROCHLORIDE (Bryant Ranch Prepack), PROPRANOLOL HYDROCHLORIDE (Bryant Ranch Prepack), PROPRANOLOL HYDROCHLORIDE (Bryant Ranch Prepack), PROPRANOLOL HYDROCHLORIDE (Bryant Ranch Prepack), PROPRANOLOL HYDROCHLORIDE (Bryant Ranch Prepack), PROPRANOLOL HYDROCHLORIDE (Bryant Ranch Prepack), PROPRANOLOL HYDROCHLORIDE (Bryant Ranch Prepack), PROPRANOLOL HYDROCHLORIDE (Cardinal Health 107), PROPRANOLOL HYDROCHLORIDE (Cardinal Health 107), PROPRANOLOL HYDROCHLORIDE (Coupler LLC), PROPRANOLOL HYDROCHLORIDE (Coupler LLC), PROPRANOLOL HYDROCHLORIDE (Coupler LLC), PROPRANOLOL HYDROCHLORIDE (DIRECT RX), PROPRANOLOL HYDROCHLORIDE (Direct Rx), PROPRANOLOL HYDROCHLORIDE (Endo USA), PROPRANOLOL HYDROCHLORIDE (Golden State Medical Supply), PROPRANOLOL HYDROCHLORIDE (HF Acquisition Co LLC), PROPRANOLOL HYDROCHLORIDE (Hikma Pharmaceuticals USA), PROPRANOLOL HYDROCHLORIDE (Hikma Pharmaceuticals USA), PROPRANOLOL HYDROCHLORIDE (Ipca Laboratories Limited), PROPRANOLOL HYDROCHLORIDE (Lannett Company), PROPRANOLOL HYDROCHLORIDE (Lifestar Pharma LLC), PROPRANOLOL HYDROCHLORIDE (Major Pharmaceuticals), PROPRANOLOL HYDROCHLORIDE (Medical Purchasing Solutions), PROPRANOLOL HYDROCHLORIDE (Mylan Pharmaceuticals), PROPRANOLOL HYDROCHLORIDE (NCS HealthCare of KY), PROPRANOLOL HYDROCHLORIDE (NCS HealthCare of KY), PROPRANOLOL HYDROCHLORIDE (Northwind Health Company), PROPRANOLOL HYDROCHLORIDE (Northwind Health Company), PROPRANOLOL HYDROCHLORIDE (Northwind Health Company), PROPRANOLOL HYDROCHLORIDE (Northwind Health Company), PROPRANOLOL HYDROCHLORIDE (Northwind Health Company), PROPRANOLOL HYDROCHLORIDE (Northwind Health Company), PROPRANOLOL HYDROCHLORIDE (NuCare Pharmaceuticals), PROPRANOLOL HYDROCHLORIDE (NuCare Pharmaceuticals), PROPRANOLOL HYDROCHLORIDE (NuCare Pharmaceuticals), PROPRANOLOL HYDROCHLORIDE (NuCare Pharmaceuticals), PROPRANOLOL HYDROCHLORIDE (PD-Rx Pharmaceuticals), PROPRANOLOL HYDROCHLORIDE (PD-Rx Pharmaceuticals), PROPRANOLOL HYDROCHLORIDE (PD-Rx Pharmaceuticals), PROPRANOLOL HYDROCHLORIDE (PD-Rx Pharmaceuticals), PROPRANOLOL HYDROCHLORIDE (PD-Rx Pharmaceuticals), PROPRANOLOL HYDROCHLORIDE (Pharmaceutical Associates), PROPRANOLOL HYDROCHLORIDE (Preferred Pharmaceuticals), PROPRANOLOL HYDROCHLORIDE (Preferred Pharmaceuticals), PROPRANOLOL HYDROCHLORIDE (Preferred Pharmaceuticals), PROPRANOLOL HYDROCHLORIDE (Preferred Pharmaceuticals), PROPRANOLOL HYDROCHLORIDE (Preferred Pharmaceuticals), PROPRANOLOL HYDROCHLORIDE (Preferred Pharmaceuticals), PROPRANOLOL HYDROCHLORIDE (Preferred Pharmaceuticals), PROPRANOLOL HYDROCHLORIDE (Proficient Rx LP), PROPRANOLOL HYDROCHLORIDE (Proficient Rx LP), PROPRANOLOL HYDROCHLORIDE (Proficient Rx LP), PROPRANOLOL HYDROCHLORIDE (Proficient Rx LP), PROPRANOLOL HYDROCHLORIDE (Proficient Rx LP), PROPRANOLOL HYDROCHLORIDE (Proficient Rx LP), PROPRANOLOL HYDROCHLORIDE (Proficient Rx LP), PROPRANOLOL HYDROCHLORIDE (Proficient Rx LP), PROPRANOLOL HYDROCHLORIDE (REMEDYREPACK), PROPRANOLOL HYDROCHLORIDE (REMEDYREPACK), PROPRANOLOL HYDROCHLORIDE (REMEDYREPACK), PROPRANOLOL HYDROCHLORIDE (REMEDYREPACK), PROPRANOLOL HYDROCHLORIDE (REMEDYREPACK), PROPRANOLOL HYDROCHLORIDE (REMEDYREPACK), PROPRANOLOL HYDROCHLORIDE (REMEDYREPACK), PROPRANOLOL HYDROCHLORIDE (REMEDYREPACK), PROPRANOLOL HYDROCHLORIDE (REMEDYREPACK), PROPRANOLOL HYDROCHLORIDE (ST. MARY'S MEDICAL PARK PHARMACY), PROPRANOLOL HYDROCHLORIDE (ST. MARY'S MEDICAL PARK PHARMACY), PROPRANOLOL HYDROCHLORIDE (ST. MARY'S MEDICAL PARK PHARMACY), PROPRANOLOL HYDROCHLORIDE (St. Mary's Medical Park Pharmacy)

[Classification]
* Anatomical Therapeutic Chemical (ATC) classification > C CARDIOVASCULAR SYSTEM > C07 BETA BLOCKING AGENTS > C07A BETA BLOCKING AGENTS > C07AA Beta blocking agents, non-selective > C07AA05 Propranolol
* USP drug classification > Antimigraine Agents > Antimigraine Agents, Other > Propranolol
* USP drug classification > Cardiovascular Agents > Antiarrhythmics > Vaughn Williams-Class II > Propranolol
* USP drug classification > Cardiovascular Agents > Beta-adrenergic Blocking Agents > Non-Selective > Propranolol
* Therapeutic category of drugs in Japan > 2  Agents affecting individual organs > 21  Cardiovascular agents > 212  Antiarrhythmic agents > 2123  Beta blockers
* Therapeutic category of drugs in Japan > 2  Agents affecting individual organs > 21  Cardiovascular agents > 214  Antihypertensives > 2149  Others
* Therapeutic category of drugs in Japan > 2  Agents affecting individual organs > 29  Other agents affecting individual organs > 290  Other agents affecting individual organs > 2900  Other agents affecting individual organs
* Drug groups > Cardiovascular agent > DG01466  Adrenergic receptor antagonist > DG01464  beta-Adrenergic receptor antagonist (Beta blocker) > DG00305  Propranolol
* Drug groups > Cardiovascular agent > DG01653  Antiarrhythmics > DG01806  Class II antiarrhythmic agent > DG00305  Propranolol
* Drug groups > Cardiovascular agent > DG03231  Antihypertensive > DG00305  Propranolol
* Drug groups > Metabolizing enzyme substrate > DG01892  CYP1A2 substrate > DG00305  Propranolol
* Drug groups > Metabolizing enzyme substrate > DG01639  CYP2C19 substrate > DG00305  Propranolol
* Drug groups > Metabolizing enzyme substrate > DG01644  CYP2D6 substrate > DG00305  Propranolol
* Drug classes > Cardiovascular agent > DG03231  Antihypertensive
* Drug classes > Cardiovascular agent > DG01653  Antiarrhythmics
* Target-based classification of drugs > G Protein-coupled receptors > Rhodopsin family > Adrenaline > ADRB
* Drugs listed in the Japanese Pharmacopoeia > Chemicals
* New drug approvals in Europe [br08329.html] > European public assessment reports (EPAR) authorised medicine
* Drug metabolizing enzymes and transporters [br08309.html] > Drug metabolizing enzymes
* Pharmacogenomic biomarkers [br08341.html] > Polymorphisms and mutations affecting drug response

[Comment]
* Class II antiarrhythmic agent
* Propranolol derivative
* Therapeutic category: 2123 2149 2900
* ATC code: C07AA05
* Chemical structure group: DG00305
* Product (DG00305): D00483<JP/US>

[Cross-references]
* CAS: 318-98-9
* PubChem: 7847549
* ChEBI: 8500
* LigandBox: D00483
* J-GLOBAL: J262.867H
